Ortholog: (-)-beta-pinene synthase
KEGG ortholog K22050
Symbol: QH6
EC: 4.2.3.120

[Reactions catalysed]
* Geranyl diphosphate <=> (-)-beta-Pinene + Diphosphate (R05766)

[Pathways]
* Monoterpenoid biosynthesis (map00902)
* Biosynthesis of secondary metabolites (map01110)

[Functional classification]
* Enzymes > 4. Lyases > 4.2  Carbon-oxygen lyases > 4.2.3  Acting on phosphates > 4.2.3.120  (-)-beta-pinene synthase

[Cross-references]
* GO: 0050550

[References]
* Lu S et al. Cloning and functional characterization of a beta-pinene synthase from Artemisia annua that shows a circadian pattern of expression. Plant Physiol 130:477-86 (2002) doi:10.1104/pp.006544
